Organism: Mus musculus
Assembly: Heterodimer

Components:
1. Cdk1 (Cyclin-dependent kinase 1, UniProt P11440), 1 copy
2. Ccnb1 (G2/mitotic-specific cyclin-B1, UniProt P24860), 1 copy

EC: 2.7.11.22, 2.7.11.23
Evidence: biological system reconstruction evidence based on orthology evidence used in manual assertion (ECO:0005544)

Complex: Cyclin B1-CDK1 complex
Complex Portal accession: CPX-2069
Also called: Cyclin B1: CDC2 complex; Maturation promoting factor; MPF

Required for G2 to M phase transition of the mitotic cell cycle. Complex formation enables substrate binding to the kinase, leads to a rearrangement of the catalytic site and exposes Thr-161 of CDK1 for phosphorylation and subsequent activation.

Gene Ontology: cyclin B1-CDK1 complex (GO:0097125); G2/M transition of mitotic cell cycle (GO:0000086)